One subsystem of Published model iCB925, a genome-scale metabolic model of an organism that the file does not name: 3 reactions and 5 genes.
The model file names no subsystems; reactions are grouped by the subsystem or pathway that their identifiers have in BiGG, VMH, KEGG or MetaCyc, so a group may be only a fragment of its pathway.

reaction | equation | compartment | EC | gene rule | PMID
D Fructose 1 phosphate D glyceraldehyde 3 phosphate lyase | f1p <-> dhap + glyald | cytoplasm | 4.1.2.13 | Cbei_3039 or Cbei_4551 or Cbei_1903 | -
Mannose 1 phosphate guanylyltransferase | gtp + h + man1p -> gdpmann + ppi | cytoplasm | 2.7.7.13 | Cbei_0318 | -
D sorbitol dehydrogenase  D fructose producing | nad + sbt-D -> fru + h + nadh | cytoplasm | 1.1.1.14, 1.1.1.15 | Cbei_0223 | -

Genes: Cbei_3039, Cbei_4551, Cbei_1903, Cbei_0318, Cbei_0223

Subsystem: Fructose and mannose metabolism